Mercuric Chloride (part 3 of 3)
Rattus norvegicus, Comparative Toxicogenomics Database, MeSH D008627

- Berberine inhibits the reaction [Mercuric Chloride results in increased lipid catabolic process], in Liver (PMID 24751971)
- Berberine inhibits the reaction [Mercuric Chloride results in increased lipid catabolic process], in Brain (PMID 25600690)
- Lycopene inhibits the reaction [Mercuric Chloride results in increased lipid catabolic process], in Kidney (PMID 17516994)
- Mercuric Chloride affects lipid catabolic process, in Brain (PMID 25947387)
- Mercuric Chloride affects lipid catabolic process, in Testis (PMID 32134168)
- [Mercuric Chloride affects lipid catabolic process] which results in increased abundance of Malondialdehyde, in Testis (PMID 32134168)
- Mercuric Chloride results in decreased lipid catabolic process, in Plasma (PMID 23390552)
- Mercuric Chloride results in increased lipid catabolic process, in Liver (PMID 24485406, 24751971)
- Mercuric Chloride results in increased lipid catabolic process, in Kidney (PMID 17516994, 22416658, 24485406)
- Mercuric Chloride results in increased lipid catabolic process, in Testis (PMID 20820944, 23369933, 25368988)
- Mercuric Chloride results in increased lipid catabolic process, in Brain (PMID 25600690)
- Mercuric Chloride results in increased lipid catabolic process (PMID 22351102, 26215012)
- Mercuric Chloride results in increased lipid catabolic process, in Genitalia, Male (PMID 24555655)
- Plant Extracts inhibits the reaction [Mercuric Chloride results in increased lipid catabolic process] (PMID 26215012)
- Selenium inhibits the reaction [Mercuric Chloride results in increased lipid catabolic process], in Liver (PMID 24485406)
- Selenium inhibits the reaction [Mercuric Chloride results in increased lipid catabolic process], in Kidney (PMID 24485406)
- Selenium promotes the reaction [Acetylcysteine inhibits the reaction [Mercuric Chloride results in increased lipid catabolic process]], in Liver (PMID 24485406)
- Selenium promotes the reaction [Acetylcysteine inhibits the reaction [Mercuric Chloride results in increased lipid catabolic process]], in Kidney (PMID 24485406)
- Sodium Selenite inhibits the reaction [Mercuric Chloride affects lipid catabolic process], in Brain (PMID 25947387)
- Sodium Selenite inhibits the reaction [Mercuric Chloride results in increased lipid catabolic process], in Testis (PMID 23369933)
- [Vitamin E co-treated with Sodium Selenite] inhibits the reaction [Mercuric Chloride results in increased lipid catabolic process], in Testis (PMID 23369933)
- Vitamin E inhibits the reaction [Mercuric Chloride results in increased lipid catabolic process], in Testis (PMID 23369933)
- [Mercuric Chloride results in increased abundance of Mercury] which results in increased lipid droplet formation, in Ovary (PMID 31071422)
- carvacrol inhibits the reaction [[Mercuric Chloride results in increased lipid oxidation] which results in increased abundance of Malondialdehyde], in Lung (PMID 39105374)
- Mercuric Chloride inhibits the reaction [[Flavin Mononucleotide co-treated with Sodium Chloride co-treated with Edetic Acid co-treated with ammonium ferrous sulfate co-treated with NADP metabolite co-treated with Enzymes and Coenzymes] results in increased lipid oxidation] (PMID 106178)
- Mercuric Chloride inhibits the reaction [[[Flavin Mononucleotide co-treated with Sodium Chloride co-treated with Edetic Acid co-treated with ammonium ferrous sulfate co-treated with NADP metabolite co-treated with Enzymes and Coenzymes] results in increased lipid oxidation] which results in increased abundance of Malondialdehyde] (PMID 106178)
- Mercuric Chloride results in increased lipid oxidation, in Blood (PMID 24970117)
- Mercuric Chloride results in increased lipid oxidation, in Tissues (PMID 24970117)
- Mercuric Chloride results in increased lipid oxidation, in Lung (PMID 39105374)
- Mercuric Chloride results in increased lipid oxidation, in Testis (PMID 39096083)
- [Mercuric Chloride results in increased lipid oxidation] which results in increased abundance of Malondialdehyde, in Lung (PMID 39105374)
- [Mercuric Chloride results in increased lipid oxidation] which results in increased abundance of Malondialdehyde, in Testis (PMID 39096083)
- syringic acid inhibits the reaction [[Mercuric Chloride results in increased lipid oxidation] which results in increased abundance of Malondialdehyde], in Testis (PMID 39096083)
- Mercuric Chloride results in increased lymphocyte chemotaxis, in Kidney Tubules (PMID 12834626)
- Mercuric Chloride results in increased macrophage chemotaxis, in Kidney Tubules (PMID 12834626)
- Curcumin inhibits the reaction [[[Mercuric Chloride results in increased abundance of Mercury] which affects membrane lipid catabolic process] which results in increased abundance of Malondialdehyde], in Liver (PMID 27837179)
- [[Mercuric Chloride results in increased abundance of Mercury] which affects membrane lipid catabolic process] which results in increased abundance of Malondialdehyde, in Liver (PMID 27837179)
- Mercuric Chloride results in increased mercury ion transport, in Kidney Tubules, Proximal (PMID 25145654)
- Mercuric Chloride results in increased mercury ion transport, in Liver (PMID 28536007)
- Mercuric Chloride results in increased mercury ion transport, in Kidney (PMID 28536007)
- [Mercuric Chloride results in increased mercury ion transport] which results in increased uptake of Mercury, in Liver (PMID 28536007)
- [Mercuric Chloride results in increased mercury ion transport] which results in increased uptake of Mercury, in Kidney (PMID 28536007)
- Mercuric Chloride results in increased micturition, in Urinary Tract (PMID 33476711)
- Mercuric Chloride results in increased mononuclear cell migration, in Kidney Tubules (PMID 8538927)
- Mercuric Chloride results in decreased multicellular organism growth (PMID 28536007)
- Drugs, Chinese Herbal inhibits the reaction [Mercuric Chloride results in increased necrotic cell death], in Kidney Tubules, Epithelial Cells (PMID 29045746)
- Mercuric Chloride results in increased necrotic cell death, in Kidney Tubules (PMID 17516994)
- Mercuric Chloride results in increased necrotic cell death, in Kidney Tubules, Epithelial Cells (PMID 29045746)
- Mercuric Chloride affects negative regulation of ATP-dependent activity, in Liver, Cell Membrane (PMID 9243794)
- allyl sulfide inhibits the reaction [Mercuric Chloride results in increased negative regulation of catalase activity], in Liver (PMID 26825963)
- Mercuric Chloride results in increased negative regulation of catalase activity, in Liver (PMID 26825963)
- Mercuric Chloride results in increased negative regulation of cell migration, in Cells, Cultured (PMID 19539607)
- Mercuric Chloride results in increased negative regulation of cell migration, in Stomach, Epithelial Cells (PMID 19539607)
- allyl sulfide inhibits the reaction [Mercuric Chloride results in increased negative regulation of glutathione peroxidase activity], in Liver (PMID 26825963)
- Curcumin inhibits the reaction [[Mercuric Chloride results in increased abundance of Mercury] which results in increased negative regulation of glutathione peroxidase activity], in Liver (PMID 27837179)
- [Mercuric Chloride results in increased abundance of Mercury] which results in increased negative regulation of glutathione peroxidase activity, in Liver (PMID 27837179)
- Mercuric Chloride results in increased negative regulation of glutathione peroxidase activity, in Liver (PMID 26825963)
- Mercuric Chloride results in increased negative regulation of peptidase activity, in Plasma (PMID 28987480)
- [Mercuric Chloride results in increased negative regulation of peptidase activity] which results in decreased peptidyl-dipeptidase activity, in Plasma (PMID 28987480)
- Peptides promotes the reaction [Mercuric Chloride results in increased negative regulation of peptidase activity], in Plasma (PMID 28987480)
- Peptides promotes the reaction [[Mercuric Chloride results in increased negative regulation of peptidase activity] which results in decreased peptidyl-dipeptidase activity], in Plasma (PMID 28987480)
- allyl sulfide inhibits the reaction [Mercuric Chloride results in increased negative regulation of superoxide dismutase activity], in Liver (PMID 26825963)
- Curcumin inhibits the reaction [[Mercuric Chloride results in increased abundance of Mercury] which results in increased negative regulation of superoxide dismutase activity], in Liver (PMID 27837179)
- [Mercuric Chloride results in increased abundance of Mercury] which results in increased negative regulation of superoxide dismutase activity, in Liver (PMID 27837179)
- Mercuric Chloride results in increased negative regulation of superoxide dismutase activity, in Liver (PMID 26825963)
- Mercuric Chloride results in increased negative regulation of wound healing, in Cells, Cultured (PMID 19539607)
- Mercuric Chloride results in increased negative regulation of wound healing, in Stomach, Epithelial Cells (PMID 19539607)
- Berberine inhibits the reaction [Mercuric Chloride results in increased nitric oxide biosynthetic process], in Liver (PMID 24751971)
- Berberine inhibits the reaction [Mercuric Chloride results in increased nitric oxide biosynthetic process], in Kidney (PMID 24751971)
- Berberine inhibits the reaction [Mercuric Chloride results in increased nitric oxide biosynthetic process], in Brain (PMID 25600690)
- Mercuric Chloride results in increased nitric oxide biosynthetic process, in Liver (PMID 24751971)
- Mercuric Chloride results in increased nitric oxide biosynthetic process, in Kidney (PMID 24751971)
- Mercuric Chloride results in increased nitric oxide biosynthetic process, in Brain (PMID 25600690)
- [Mercuric Chloride results in increased abundance of Mercury] which affects ovarian follicle development, in Ovarian Follicle (PMID 31071422)
- [Mercuric Chloride results in increased abundance of Mercury] which affects ovulation cycle process, in Vagina (PMID 31071422)
- [[Mercuric Chloride results in increased abundance of Mercury] which affects ovulation cycle process] which results in decreased proestrus, in Vagina (PMID 31071422)
- Curcumin inhibits the reaction [[Mercuric Chloride results in increased abundance of Mercury] which results in increased positive regulation of apoptotic process], in Liver (PMID 27837179)
- [Mercuric Chloride results in increased abundance of Mercury] which results in increased positive regulation of apoptotic process, in Liver (PMID 27837179)
- Mercuric Chloride results in increased positive regulation of cell death, in Kidney Tubules, Proximal, Cell Line (PMID 24973089)
- Mercuric Chloride results in increased positive regulation of glutathione peroxidase activity, in Blood (PMID 24970117)
- Mercuric Chloride results in increased positive regulation of glutathione peroxidase activity, in Tissues (PMID 24970117)
- Mercuric Chloride results in increased positive regulation of hydrogen peroxide biosynthetic process, in Kidney Tubules, Epithelial Cells (PMID 8872981)
- Mercuric Chloride results in increased positive regulation of hydrogen peroxide biosynthetic process, in Cells, Cultured (PMID 8872981)
- Mercuric Chloride results in increased positive regulation of inflammatory response, in Kidney Tubules (PMID 22822941)
- Curcumin inhibits the reaction [[Mercuric Chloride results in increased abundance of Mercury] which results in increased positive regulation of reactive oxygen species biosynthetic process], in Liver (PMID 27837179)
- [Mercuric Chloride results in increased abundance of Mercury] which results in increased positive regulation of reactive oxygen species biosynthetic process, in Liver (PMID 27837179)
- Mercuric Chloride results in increased positive regulation of reactive oxygen species biosynthetic process, in Blood (PMID 24970117)
- Mercuric Chloride results in increased positive regulation of reactive oxygen species biosynthetic process, in Tissues (PMID 24970117)
- Mercuric Chloride results in increased positive regulation of reactive oxygen species metabolic process, in Mast Cells (PMID 9022032)
- Mercuric Chloride results in increased positive regulation of superoxide anion generation, in Aorta, Thoracic (PMID 28987480)
- Peptides inhibits the reaction [Mercuric Chloride results in increased positive regulation of superoxide anion generation], in Aorta, Thoracic (PMID 28987480)
- Mercuric Chloride results in decreased positive regulation of superoxide dismutase activity, in Blood (PMID 24970117)
- Mercuric Chloride results in decreased positive regulation of superoxide dismutase activity, in Tissues (PMID 24970117)
- Mercuric Chloride results in increased positive regulation of systemic arterial blood pressure, in Cardiovascular System (PMID 28987480)
- Peptides inhibits the reaction [Mercuric Chloride results in increased positive regulation of systemic arterial blood pressure], in Cardiovascular System (PMID 28987480)
- [Mercuric Chloride results in increased expression of IL4 mRNA] which affects positive regulation of type 2 immune response, in Mouth Mucosa (PMID 24089704)
- acetovanillone inhibits the reaction [Mercuric Chloride promotes the reaction [Phenylephrine results in increased positive regulation of vasoconstriction]], in Aorta, Thoracic (PMID 28987480)
- Indomethacin inhibits the reaction [Mercuric Chloride promotes the reaction [Phenylephrine results in increased positive regulation of vasoconstriction]], in Aorta, Thoracic (PMID 28987480)
- Indomethacin promotes the reaction [Peptides inhibits the reaction [Mercuric Chloride promotes the reaction [Phenylephrine results in increased positive regulation of vasoconstriction]]], in Aorta, Thoracic (PMID 28987480)
- Losartan inhibits the reaction [Mercuric Chloride promotes the reaction [Phenylephrine results in increased positive regulation of vasoconstriction]], in Aorta, Thoracic (PMID 28987480)
- Mercuric Chloride inhibits the reaction [Nitric Oxide deficiency promotes the reaction [Phenylephrine results in increased positive regulation of vasoconstriction]], in Aorta, Thoracic (PMID 28987480)
- Mercuric Chloride promotes the reaction [acetovanillone inhibits the reaction [Phenylephrine results in increased positive regulation of vasoconstriction]], in Aorta, Thoracic (PMID 28987480)
- Mercuric Chloride promotes the reaction [Indomethacin inhibits the reaction [Phenylephrine results in increased positive regulation of vasoconstriction]], in Aorta, Thoracic (PMID 28987480)
- Mercuric Chloride promotes the reaction [Losartan inhibits the reaction [Phenylephrine results in increased positive regulation of vasoconstriction]], in Aorta, Thoracic (PMID 28987480)
- Mercuric Chloride promotes the reaction [N-(2-cyclohexyloxy-4-nitrophenyl)methanesulfonamide inhibits the reaction [Phenylephrine results in increased positive regulation of vasoconstriction]], in Aorta, Thoracic (PMID 28987480)
- Mercuric Chloride promotes the reaction [Phenylephrine results in increased positive regulation of vasoconstriction], in Aorta, Thoracic (PMID 28987480)
- N-(2-cyclohexyloxy-4-nitrophenyl)methanesulfonamide inhibits the reaction [Mercuric Chloride promotes the reaction [Phenylephrine results in increased positive regulation of vasoconstriction]], in Aorta, Thoracic (PMID 28987480)
- Nitric Oxide deficiency inhibits the reaction [Peptides inhibits the reaction [Mercuric Chloride promotes the reaction [Phenylephrine results in increased positive regulation of vasoconstriction]]], in Aorta, Thoracic (PMID 28987480)
- Peptides inhibits the reaction [Mercuric Chloride inhibits the reaction [Nitric Oxide deficiency promotes the reaction [Phenylephrine results in increased positive regulation of vasoconstriction]]], in Aorta, Thoracic (PMID 28987480)
- Peptides inhibits the reaction [Mercuric Chloride promotes the reaction [acetovanillone inhibits the reaction [Phenylephrine results in increased positive regulation of vasoconstriction]]], in Aorta, Thoracic (PMID 28987480)
- Peptides inhibits the reaction [Mercuric Chloride promotes the reaction [Indomethacin inhibits the reaction [Phenylephrine results in increased positive regulation of vasoconstriction]]], in Aorta, Thoracic (PMID 28987480)
- Peptides inhibits the reaction [Mercuric Chloride promotes the reaction [Losartan inhibits the reaction [Phenylephrine results in increased positive regulation of vasoconstriction]]], in Aorta, Thoracic (PMID 28987480)
- Peptides inhibits the reaction [Mercuric Chloride promotes the reaction [N-(2-cyclohexyloxy-4-nitrophenyl)methanesulfonamide inhibits the reaction [Phenylephrine results in increased positive regulation of vasoconstriction]]], in Aorta, Thoracic (PMID 28987480)
- Peptides inhibits the reaction [Mercuric Chloride promotes the reaction [Phenylephrine results in increased positive regulation of vasoconstriction]], in Aorta, Thoracic (PMID 28987480)
- Mercuric Chloride affects regulation of cell size, in Epididymis, Adipose Tissue, White, Adipocytes (PMID 30807803)
- Mercuric Chloride results in increased regulation of cytokine production involved in immune response, in Serum (PMID 10886398)
- Mercuric Chloride inhibits the reaction [Deamino Arginine Vasopressin affects regulation of renal water transport], in Kidney Tubules, Collecting (PMID 15462210)
- Mercuric Chloride results in increased regulation of superoxide metabolic process, in Cells, Cultured (PMID 9863766)
- Mercuric Chloride results in increased regulation of superoxide metabolic process, in Astrocytes (PMID 9863766)
- Mercuric Chloride results in decreased renal sodium excretion, in Kidney Tubules (PMID 16189294)
- Deferoxamine inhibits the reaction [Mercuric Chloride results in increased serotonin secretion], in Mast Cells (PMID 9022032)
- Glutathione inhibits the reaction [Mercuric Chloride results in increased serotonin secretion], in Mast Cells (PMID 9022032)
- Mercuric Chloride results in increased serotonin secretion, in Mast Cells (PMID 7664789, 9022032)
- Mercuric Chloride results in decreased sperm motility, in Semen (PMID 39096083)
- [Mercuric Chloride results in increased abundance of Mercury] which results in increased superoxide anion generation, in Ovary (PMID 31071422)
- Mercuric Chloride results in increased superoxide anion generation, in Aorta, Thoracic (PMID 31415774)
- tempol inhibits the reaction [Mercuric Chloride results in increased superoxide anion generation], in Aorta, Thoracic (PMID 31415774)
- acetovanillone inhibits the reaction [Mercuric Chloride results in decreased superoxide dismutase activity], in Aorta (PMID 23390552)
- Acetylcysteine inhibits the reaction [Mercuric Chloride results in decreased superoxide dismutase activity], in Kidney (PMID 22416658, 24485406)
- Acetylcysteine inhibits the reaction [Mercuric Chloride results in decreased superoxide dismutase activity], in Liver (PMID 24485406)
- alpha-Tocopherol inhibits the reaction [Mercuric Chloride results in decreased superoxide dismutase activity], in Testis (PMID 32134168)
- Berberine inhibits the reaction [Mercuric Chloride results in decreased superoxide dismutase activity], in Kidney (PMID 24751971)
- Berberine inhibits the reaction [Mercuric Chloride results in decreased superoxide dismutase activity], in Liver (PMID 24751971)
- Berberine inhibits the reaction [Mercuric Chloride results in decreased superoxide dismutase activity], in Brain (PMID 25600690)
- Berberine inhibits the reaction [Mercuric Chloride results in decreased superoxide dismutase activity], in Testis (PMID 33460233)
- carvacrol inhibits the reaction [Mercuric Chloride results in decreased superoxide dismutase activity], in Lung (PMID 39105374)
- Lycopene inhibits the reaction [Mercuric Chloride results in decreased superoxide dismutase activity], in Kidney (PMID 17516994)
- Mercuric Chloride affects superoxide dismutase activity, in Genitalia, Male (PMID 24555655)
- Mercuric Chloride affects superoxide dismutase activity, in Serum (PMID 26089086)
- Mercuric Chloride results in decreased superoxide dismutase activity, in Liver (PMID 24485406, 24751971)
- Mercuric Chloride results in decreased superoxide dismutase activity, in Kidney (PMID 17516994, 22416658, 24485406)
- Mercuric Chloride results in decreased superoxide dismutase activity, in Aorta (PMID 23390552)
- Mercuric Chloride results in decreased superoxide dismutase activity, in Testis (PMID 20820944, 23369933, 25368988)
- Mercuric Chloride results in decreased superoxide dismutase activity, in Brain (PMID 25600690)
- Mercuric Chloride results in decreased superoxide dismutase activity (PMID 22351102)
- Mercuric Chloride results in decreased superoxide dismutase activity, in Lung (PMID 39105374)
- Selenium inhibits the reaction [Mercuric Chloride results in decreased superoxide dismutase activity], in Liver (PMID 24485406)
- Selenium inhibits the reaction [Mercuric Chloride results in decreased superoxide dismutase activity], in Kidney (PMID 24485406)
- Selenium promotes the reaction [Acetylcysteine inhibits the reaction [Mercuric Chloride results in decreased superoxide dismutase activity]], in Kidney (PMID 24485406)
- Selenium promotes the reaction [Acetylcysteine inhibits the reaction [Mercuric Chloride results in decreased superoxide dismutase activity]], in Liver (PMID 24485406)
- Sodium Selenite inhibits the reaction [Mercuric Chloride results in decreased superoxide dismutase activity], in Testis (PMID 23369933)
- syringic acid inhibits the reaction [Mercuric Chloride results in decreased superoxide dismutase activity], in Testis (PMID 39096083)
- [Vitamin E co-treated with Sodium Selenite] inhibits the reaction [Mercuric Chloride results in decreased superoxide dismutase activity], in Testis (PMID 23369933)
- Vitamin E inhibits the reaction [Mercuric Chloride results in decreased superoxide dismutase activity], in Testis (PMID 23369933)
- Mercuric Chloride results in increased T cell activation, in T-Lymphocytes (PMID 9766631)
- alpha-Tocopherol inhibits the reaction [[Mercuric Chloride affects testosterone biosynthetic process] which results in decreased abundance of Dehydroepiandrosterone], in Serum (PMID 32134168)
- alpha-Tocopherol inhibits the reaction [[Mercuric Chloride affects testosterone biosynthetic process] which results in decreased abundance of Testosterone], in Serum (PMID 32134168)
- Berberine inhibits the reaction [[Mercuric Chloride affects testosterone biosynthetic process] which results in decreased abundance of Testosterone], in Serum (PMID 33460233)
- Mercuric Chloride affects testosterone biosynthetic process, in Serum (PMID 32134168, 33460233)
- [Mercuric Chloride affects testosterone biosynthetic process] which results in decreased abundance of Dehydroepiandrosterone, in Serum (PMID 32134168)
- [Mercuric Chloride affects testosterone biosynthetic process] which results in decreased abundance of Testosterone, in Serum (PMID 32134168, 33460233)
- Mercuric Chloride results in increased T-helper 2 cell activation, in Lymph Nodes (PMID 8258322)
- Acetylcysteine inhibits the reaction [Mercuric Chloride results in increased triglyceride biosynthetic process], in Liver (PMID 24485406)
- Acetylcysteine promotes the reaction [Selenium inhibits the reaction [Mercuric Chloride results in increased triglyceride biosynthetic process]], in Liver (PMID 24485406)
- Mercuric Chloride results in increased triglyceride biosynthetic process, in Liver (PMID 24485406)
- Mercuric Chloride results in increased triglyceride biosynthetic process, in Plasma (PMID 30807803)
- Selenium inhibits the reaction [Mercuric Chloride results in increased triglyceride biosynthetic process], in Liver (PMID 24485406)
- Selenium promotes the reaction [Acetylcysteine inhibits the reaction [Mercuric Chloride results in increased triglyceride biosynthetic process]], in Liver (PMID 24485406)
- Mercuric Chloride results in increased type 2 immune response, in Serum (PMID 7664789)
- Mercuric Chloride results in increased type 2 immune response, in Spleen (PMID 7657819)
- Mercuric Chloride results in increased type 2 immune response, in T-Lymphocytes (PMID 7657819)
- Mercuric Chloride results in increased type 2 immune response, in Immune System (PMID 7589090)
- Mercuric Chloride affects urea metabolic process, in Serum (PMID 32599119)
- [Mercuric Chloride affects urea metabolic process] which results in increased abundance of Urea, in Serum (PMID 32599119)
- [Mercuric Chloride affects urea metabolic process] which results in increased abundance of Uric Acid, in Serum (PMID 32599119)
- 1,2-Dihydroxybenzene-3,5-Disulfonic Acid Disodium Salt inhibits the reaction [Mercuric Chloride promotes the reaction [Phenylephrine results in increased vasoconstriction]], in Aorta, Thoracic (PMID 31415774)
- 2-(4-morpholinyl)-8-phenyl-4H-1-benzopyran-4-one inhibits the reaction [Mercuric Chloride promotes the reaction [Phenylephrine results in increased vasoconstriction]], in Aorta, Thoracic (PMID 31415774)
- acetovanillone inhibits the reaction [Mercuric Chloride promotes the reaction [Phenylephrine results in increased vasoconstriction]], in Aorta, Thoracic (PMID 31415774)
- Fulvestrant inhibits the reaction [Mercuric Chloride promotes the reaction [Phenylephrine results in increased vasoconstriction]], in Aorta, Thoracic (PMID 31415774)
- furegrelate inhibits the reaction [Mercuric Chloride promotes the reaction [Phenylephrine results in increased vasoconstriction]], in Aorta, Thoracic (PMID 31415774)
- G36 compound inhibits the reaction [Mercuric Chloride promotes the reaction [Phenylephrine results in increased vasoconstriction]], in Aorta, Thoracic (PMID 31415774)
- Indomethacin inhibits the reaction [Mercuric Chloride promotes the reaction [Phenylephrine results in increased vasoconstriction]], in Aorta, Thoracic (PMID 31415774)
- Indomethacin inhibits the reaction [Mercuric Chloride results in increased vasoconstriction], in Tail, Blood Vessels (PMID 10790511)
- Losartan inhibits the reaction [Mercuric Chloride promotes the reaction [Phenylephrine results in increased vasoconstriction]], in Aorta, Thoracic (PMID 31415774)
- Mercuric Chloride inhibits the reaction [Acetylcholine inhibits the reaction [Phenylephrine results in increased vasoconstriction]], in Kidney (PMID 33476711)
- Mercuric Chloride inhibits the reaction [NG-Nitroarginine Methyl Ester promotes the reaction [Phenylephrine results in increased vasoconstriction]], in Aorta, Thoracic (PMID 31415774)
- Mercuric Chloride promotes the reaction [Phenylephrine results in increased vasoconstriction], in Aorta, Thoracic (PMID 31415774)
- Mercuric Chloride results in increased vasoconstriction, in Tail, Blood Vessels (PMID 10790511)
- N-(2-cyclohexyloxy-4-nitrophenyl)methanesulfonamide inhibits the reaction [Mercuric Chloride promotes the reaction [Phenylephrine results in increased vasoconstriction]], in Aorta, Thoracic (PMID 31415774)
- [Indomethacin co-treated with Mercuric Chloride] inhibits the reaction [Acetylcholine results in increased vasodilation], in Tail, Blood Vessels (PMID 10790511)
- Mercuric Chloride inhibits the reaction [Acetylcholine results in increased vasodilation], in Tail, Blood Vessels (PMID 10790511)
- Mercuric Chloride inhibits the reaction [Acetylcholine results in increased vasodilation], in Aorta, Thoracic (PMID 28987480)
- Peptides inhibits the reaction [Mercuric Chloride inhibits the reaction [Acetylcholine results in increased vasodilation]], in Aorta, Thoracic (PMID 28987480)
- Mercuric Chloride inhibits the reaction [[AQP1 protein results in increased water transport] which results in increased transport of Water], in Bile Ducts, Epithelial Cells (PMID 7528928)
- [Mercuric Chloride results in decreased activity of AQP9 protein] which affects water transport, in Oocytes, Cells, Cultured (PMID 9733774)
- Mercuric Chloride results in decreased water transport, in Colon (PMID 22687538)
- Mercuric Chloride results in decreased water transport, in Hepatic Stellate Cells (PMID 20958918)
